3-dehydroquinate synthase (aroB, PA5038)

Organism: Pseudomonas aeruginosa PAO1
Location: Cytoplasm
General function: Involved in 3-dehydroquinate synthase activity
Specific function: 3-deoxy-D-arabino-hept-2-ulosonate 7-phosphate = 3-dehydroquinate + phosphate

Pathways:
Metabolic pathways (pae01100); Phenylalanine, tyrosine and tryptophan biosynthesis (pae00400)

Metabolites:
2-Dehydro-3-deoxy-D-arabino-heptonate 7-phosphate; 3-Dehydroquinate; 3-deoxy-D-arabino-heptulosonate-7-phosphate; Inorganic phosphate; Phosphate

Gene Ontology:
Component: cell part; cytoplasm; intracellular part
Function: 3-dehydroquinate synthase activity; carbon-oxygen lyase activity; carbon-oxygen lyase activity, acting on phosphates; catalytic activity; lyase activity
Process: aromatic amino acid family biosynthetic process; biosynthetic process; cellular amino acid and derivative metabolic process; cellular amino acid biosynthetic process; cellular amino acid metabolic process; cellular metabolic process; metabolic process